# beta-glucuronidase
KEGG ortholog K01195
Symbol: uidA, GUSB
EC: 3.2.1.31

Reactions catalysed:
* H2O + beta-D-Glucuronoside <=> D-Glucuronate + Alcohol (R01478)
* Bilirubin beta-diglucuronide + 2 H2O + 3 Reduced acceptor <=> D-Urobilinogen + 2 D-Glucuronate + 3 Acceptor (R04979)
* G13040 + H2O <=> G09660 + D-Glucuronate (R07818)
* Luteolin 7-O-[beta-D-glucuronosyl-(1->2)-beta-D-glucuronide]-4'-O-beta-D-glucuronide + H2O <=> Luteolin 7-O-[beta-D-glucuronosyl-(1->2)-beta-D-glucuronide] + D-Glucuronate (R08127)
* SN38 glucuronide + H2O <=> SN-38 + D-Glucuronate (R08260)
* G00526 + H2O <=> G00711 + D-Glucuronate (R10830)

Pathways:
* Pentose and glucuronate interconversions (map00040)
* Ascorbate and aldarate metabolism (map00053)
* Glycosaminoglycan degradation (map00531)
* Porphyrin metabolism (map00860)
* Flavone and flavonol biosynthesis (map00944)
* Drug metabolism - other enzymes (map00983)
* Metabolic pathways (map01100)
* Biosynthesis of secondary metabolites (map01110)
* Biosynthesis of cofactors (map01240)
* Lysosome (map04142)

Modules:
* Glucuronate pathway (uronate pathway) (M00014)
* Dermatan sulfate degradation (M00076)
* Chondroitin sulfate degradation (M00077)
* Heparan sulfate degradation (M00078)
* Ascorbate biosynthesis, animals, glucose-1P => ascorbate (M00129)

Diseases:
* Mucopolysaccharidosis type VII (H00132)
* Mucopolysaccharidosis (H00421)

Functional classification:
* Enzymes > 3. Hydrolases > 3.2  Glycosylases > 3.2.1  Glycosidases, i.e. enzymes that hydrolyse O- and S-glycosyl compounds > 3.2.1.31  beta-glucuronidase

Genes in model organisms:
* Homo sapiens (human): GUSB
* Mus musculus (house mouse): Gusb
* Drosophila melanogaster (fruit fly): CG15117, betaGlu
* Caenorhabditis elegans (nematode): Y105E8B.9
* Escherichia coli K-12 MG1655: uidA
* Rattus norvegicus (rat): Gusb
* Danio rerio (zebrafish): gusb

Cross-references:
* COG: COG3250
* GO: 0004566

References:
* Oshima A et al. Cloning, sequencing, and expression of cDNA for human beta-glucuronidase. Proc Natl Acad Sci U S A 84:685-9 (1987) PMID:3468507
* Jefferson RA et al. beta-Glucuronidase from Escherichia coli as a gene-fusion marker. Proc Natl Acad Sci U S A 83:8447-51 (1986) PMID:3534890
